Curated chemical-gene interactions, Comparative Toxicogenomics Database (part 14 of 20)
Organism: Homo sapiens

- the compound promotes the reaction [RORA protein binds to PLK1 gene] (PMID 28238834)
- the compound promotes the reaction [RORA protein binds to PLK3 gene] (PMID 28238834)
- the compound promotes the reaction [RORA protein binds to PLOD2 gene] (PMID 28238834)
- the compound promotes the reaction [RORA protein binds to PLPBP gene] (PMID 28238834)
- the compound promotes the reaction [RORA protein binds to PLPP4 gene] (PMID 28238834)
- the compound promotes the reaction [RORA protein binds to PLPP5 gene] (PMID 28238834)
- the compound promotes the reaction [RORA protein binds to PLPP6 gene] (PMID 28238834)
- the compound promotes the reaction [RORA protein binds to PLPPR5 gene] (PMID 28238834)
- the compound promotes the reaction [RORA protein binds to PLS1 gene] (PMID 28238834)
- the compound promotes the reaction [RORA protein binds to PLS3 gene] (PMID 28238834)
- the compound promotes the reaction [RORA protein binds to PLSCR5 gene] (PMID 28238834)
- the compound promotes the reaction [RORA protein binds to PLVAP gene] (PMID 28238834)
- the compound promotes the reaction [RORA protein binds to PLXNA2 gene] (PMID 28238834)
- the compound promotes the reaction [RORA protein binds to PLXNA4 gene] (PMID 28238834)
- the compound promotes the reaction [RORA protein binds to PLXNB1 gene] (PMID 28238834)
- the compound promotes the reaction [RORA protein binds to PLXND1 gene] (PMID 28238834)
- the compound promotes the reaction [RORA protein binds to PMAIP1 gene] (PMID 28238834)
- the compound promotes the reaction [RORA protein binds to PMCHL1 gene] (PMID 28238834)
- the compound promotes the reaction [RORA protein binds to PMCHL2 gene] (PMID 28238834)
- the compound promotes the reaction [RORA protein binds to PMPCA gene] (PMID 28238834)
- the compound promotes the reaction [RORA protein binds to PMPCB gene] (PMID 28238834)
- the compound promotes the reaction [RORA protein binds to PMS2P3 gene] (PMID 28238834)
- the compound promotes the reaction [RORA protein binds to PMVK gene] (PMID 28238834)
- the compound promotes the reaction [RORA protein binds to PNKD gene] (PMID 28238834)
- the compound promotes the reaction [RORA protein binds to PNKP gene] (PMID 28238834)
- the compound promotes the reaction [RORA protein binds to PNLIP gene] (PMID 28238834)
- the compound promotes the reaction [RORA protein binds to PNMA1 gene] (PMID 28238834)
- the compound promotes the reaction [RORA protein binds to PNMA2 gene] (PMID 28238834)
- the compound promotes the reaction [RORA protein binds to PNN gene] (PMID 28238834)
- the compound promotes the reaction [RORA protein binds to PNOC gene] (PMID 28238834)
- the compound promotes the reaction [RORA protein binds to PNPLA4 gene] (PMID 28238834)
- the compound promotes the reaction [RORA protein binds to PNPLA8 gene] (PMID 28238834)
- the compound promotes the reaction [RORA protein binds to PNPO gene] (PMID 28238834)
- the compound promotes the reaction [RORA protein binds to PNRC1 gene] (PMID 28238834)
- the compound promotes the reaction [RORA protein binds to PNRC2 gene] (PMID 28238834)
- the compound promotes the reaction [RORA protein binds to POC1B gene] (PMID 28238834)
- the compound promotes the reaction [RORA protein binds to POF1B gene] (PMID 28238834)
- the compound promotes the reaction [RORA protein binds to POFUT2 gene] (PMID 28238834)
- the compound promotes the reaction [RORA protein binds to POFUT3 gene] (PMID 28238834)
- the compound promotes the reaction [RORA protein binds to POFUT4 gene] (PMID 28238834)
- the compound promotes the reaction [RORA protein binds to POGZ gene] (PMID 28238834)
- the compound promotes the reaction [RORA protein binds to POLE gene] (PMID 28238834)
- the compound promotes the reaction [RORA protein binds to POLE3 gene] (PMID 28238834)
- the compound promotes the reaction [RORA protein binds to POLN gene] (PMID 28238834)
- the compound promotes the reaction [RORA protein binds to POLQ gene] (PMID 28238834)
- the compound promotes the reaction [RORA protein binds to POLR1A gene] (PMID 28238834)
- the compound promotes the reaction [RORA protein binds to POLR1G gene] (PMID 28238834)
- the compound promotes the reaction [RORA protein binds to POLR1H gene] (PMID 28238834)
- the compound promotes the reaction [RORA protein binds to POLR2D gene] (PMID 28238834)
- the compound promotes the reaction [RORA protein binds to POLR3A gene] (PMID 28238834)
- the compound promotes the reaction [RORA protein binds to POLR3B gene] (PMID 28238834)
- the compound promotes the reaction [RORA protein binds to POLR3F gene] (PMID 28238834)
- the compound promotes the reaction [RORA protein binds to POLR3GL gene] (PMID 28238834)
- the compound promotes the reaction [RORA protein binds to POM121 gene] (PMID 28238834)
- the compound promotes the reaction [RORA protein binds to POMC gene] (PMID 28238834)
- the compound promotes the reaction [RORA protein binds to POMT1 gene] (PMID 28238834)
- the compound promotes the reaction [RORA protein binds to POMZP3 gene] (PMID 28238834)
- the compound promotes the reaction [RORA protein binds to POPDC3 gene] (PMID 28238834)
- the compound promotes the reaction [RORA protein binds to PORCN gene] (PMID 28238834)
- the compound promotes the reaction [RORA protein binds to POU1F1 gene] (PMID 28238834)
- the compound promotes the reaction [RORA protein binds to POU2AF1 gene] (PMID 28238834)
- the compound promotes the reaction [RORA protein binds to POU2F3 gene] (PMID 28238834)
- the compound promotes the reaction [RORA protein binds to POU3F4 gene] (PMID 28238834)
- the compound promotes the reaction [RORA protein binds to POU4F1 gene] (PMID 28238834)
- the compound promotes the reaction [RORA protein binds to POU4F2 gene] (PMID 28238834)
- the compound promotes the reaction [RORA protein binds to POU4F3 gene] (PMID 28238834)
- the compound promotes the reaction [RORA protein binds to POU6F1 gene] (PMID 28238834)
- the compound promotes the reaction [RORA protein binds to PPA2 gene] (PMID 28238834)
- the compound promotes the reaction [RORA protein binds to PPAN gene] (PMID 28238834)
- the compound promotes the reaction [RORA protein binds to PPARD gene] (PMID 28238834)
- the compound promotes the reaction [RORA protein binds to PPARGC1A gene] (PMID 28238834)
- the compound promotes the reaction [RORA protein binds to PPBP gene] (PMID 28238834)
- the compound promotes the reaction [RORA protein binds to PPCDC gene] (PMID 28238834)
- the compound promotes the reaction [RORA protein binds to PPEF2 gene] (PMID 28238834)
- the compound promotes the reaction [RORA protein binds to PPFIA3 gene] (PMID 28238834)
- the compound promotes the reaction [RORA protein binds to PPFIBP1 gene] (PMID 28238834)
- the compound promotes the reaction [RORA protein binds to PPFIBP2 gene] (PMID 28238834)
- the compound promotes the reaction [RORA protein binds to PPHLN1 gene] (PMID 28238834)
- the compound promotes the reaction [RORA protein binds to PPIH gene] (PMID 28238834)
- the compound promotes the reaction [RORA protein binds to PPIL1 gene] (PMID 28238834)
- the compound promotes the reaction [RORA protein binds to PPIL6 gene] (PMID 28238834)
- the compound promotes the reaction [RORA protein binds to PPIP5K1 gene] (PMID 28238834)
- the compound promotes the reaction [RORA protein binds to PPM1A gene] (PMID 28238834)
- the compound promotes the reaction [RORA protein binds to PPM1B gene] (PMID 28238834)
- the compound promotes the reaction [RORA protein binds to PPM1E gene] (PMID 28238834)
- the compound promotes the reaction [RORA protein binds to PPM1F gene] (PMID 28238834)
- the compound promotes the reaction [RORA protein binds to PPM1K gene] (PMID 28238834)
- the compound promotes the reaction [RORA protein binds to PPM1L gene] (PMID 28238834)
- the compound promotes the reaction [RORA protein binds to PPME1 gene] (PMID 28238834)
- the compound promotes the reaction [RORA protein binds to PPOX gene] (PMID 28238834)
- the compound promotes the reaction [RORA protein binds to PPP1R12B gene] (PMID 28238834)
- the compound promotes the reaction [RORA protein binds to PPP1R12C gene] (PMID 28238834)
- the compound promotes the reaction [RORA protein binds to PPP1R13L gene] (PMID 28238834)
- the compound promotes the reaction [RORA protein binds to PPP1R14C gene] (PMID 28238834)
- the compound promotes the reaction [RORA protein binds to PPP1R2 gene] (PMID 28238834)
- the compound promotes the reaction [RORA protein binds to PPP1R2C gene] (PMID 28238834)
- the compound promotes the reaction [RORA protein binds to PPP1R2P1 gene] (PMID 28238834)
- the compound promotes the reaction [RORA protein binds to PPP1R3C gene] (PMID 28238834)
- the compound promotes the reaction [RORA protein binds to PPP1R9B gene] (PMID 28238834)
- the compound promotes the reaction [RORA protein binds to PPP2R1B gene] (PMID 28238834)
- the compound promotes the reaction [RORA protein binds to PPP2R2B gene] (PMID 28238834)
- the compound promotes the reaction [RORA protein binds to PPP2R2C gene] (PMID 28238834)
- the compound promotes the reaction [RORA protein binds to PPP2R2D gene] (PMID 28238834)
- the compound promotes the reaction [RORA protein binds to PPP2R3A gene] (PMID 28238834)
- the compound promotes the reaction [RORA protein binds to PPP2R3B gene] (PMID 28238834)
- the compound promotes the reaction [RORA protein binds to PPP2R5C gene] (PMID 28238834)
- the compound promotes the reaction [RORA protein binds to PPP3CC gene] (PMID 28238834)
- the compound promotes the reaction [RORA protein binds to PPP3R1 gene] (PMID 28238834)
- the compound promotes the reaction [RORA protein binds to PPP4R1L gene] (PMID 28238834)
- the compound promotes the reaction [RORA protein binds to PPP5C gene] (PMID 28238834)
- the compound promotes the reaction [RORA protein binds to PPP6R1 gene] (PMID 28238834)
- the compound promotes the reaction [RORA protein binds to PPP6R2 gene] (PMID 28238834)
- the compound promotes the reaction [RORA protein binds to PPP6R3 gene] (PMID 28238834)
- the compound promotes the reaction [RORA protein binds to PPWD1 gene] (PMID 28238834)
- the compound promotes the reaction [RORA protein binds to PPYR1 gene] (PMID 28238834)
- the compound promotes the reaction [RORA protein binds to PQBP1 gene] (PMID 28238834)
- the compound promotes the reaction [RORA protein binds to PRAM1 gene] (PMID 28238834)
- the compound promotes the reaction [RORA protein binds to PRAME gene] (PMID 28238834)
- the compound promotes the reaction [RORA protein binds to PRAMEF1 gene] (PMID 28238834)
- the compound promotes the reaction [RORA protein binds to PRAMEF10 gene] (PMID 28238834)
- the compound promotes the reaction [RORA protein binds to PRAMEF2 gene] (PMID 28238834)
- the compound promotes the reaction [RORA protein binds to PRAMEF8 gene] (PMID 28238834)
- the compound promotes the reaction [RORA protein binds to PRAP1 gene] (PMID 28238834)
- the compound promotes the reaction [RORA protein binds to PRB3 gene] (PMID 28238834)
- the compound promotes the reaction [RORA protein binds to PRB4 gene] (PMID 28238834)
- the compound promotes the reaction [RORA protein binds to PRC1 gene] (PMID 28238834)
- the compound promotes the reaction [RORA protein binds to PRDM1 gene] (PMID 28238834)
- the compound promotes the reaction [RORA protein binds to PRDM10 gene] (PMID 28238834)
- the compound promotes the reaction [RORA protein binds to PRDM11 gene] (PMID 28238834)
- the compound promotes the reaction [RORA protein binds to PRDM13 gene] (PMID 28238834)
- the compound promotes the reaction [RORA protein binds to PRDM15 gene] (PMID 28238834)
- the compound promotes the reaction [RORA protein binds to PRDM2 gene] (PMID 28238834)
- the compound promotes the reaction [RORA protein binds to PRDM6 gene] (PMID 28238834)
- the compound promotes the reaction [RORA protein binds to PRDM8 gene] (PMID 28238834)
- the compound promotes the reaction [RORA protein binds to PRDM9 gene] (PMID 28238834)
- the compound promotes the reaction [RORA protein binds to PRDX6 gene] (PMID 28238834)
- the compound promotes the reaction [RORA protein binds to PRELID1 gene] (PMID 28238834)
- the compound promotes the reaction [RORA protein binds to PRELP gene] (PMID 28238834)
- the compound promotes the reaction [RORA protein binds to PREP gene] (PMID 28238834)
- the compound promotes the reaction [RORA protein binds to PREPL gene] (PMID 28238834)
- the compound promotes the reaction [RORA protein binds to PREX2 gene] (PMID 28238834)
- the compound promotes the reaction [RORA protein binds to PRF1 gene] (PMID 28238834)
- the compound promotes the reaction [RORA protein binds to PRG2 gene] (PMID 28238834)
- the compound promotes the reaction [RORA protein binds to PRG4 gene] (PMID 28238834)
- the compound promotes the reaction [RORA protein binds to PRH1 gene] (PMID 28238834)
- the compound promotes the reaction [RORA protein binds to PRH2 gene] (PMID 28238834)
- the compound promotes the reaction [RORA protein binds to PRICKLE1 gene] (PMID 28238834)
- the compound promotes the reaction [RORA protein binds to PRKACA gene] (PMID 28238834)
- the compound promotes the reaction [RORA protein binds to PRKACB gene] (PMID 28238834)
- the compound promotes the reaction [RORA protein binds to PRKACG gene] (PMID 28238834)
- the compound promotes the reaction [RORA protein binds to PRKAG1 gene] (PMID 28238834)
- the compound promotes the reaction [RORA protein binds to PRKAG2 gene] (PMID 28238834)
- the compound promotes the reaction [RORA protein binds to PRKAG3 gene] (PMID 28238834)
- the compound promotes the reaction [RORA protein binds to PRKAR1B gene] (PMID 28238834)
- the compound promotes the reaction [RORA protein binds to PRKAR2B gene] (PMID 28238834)
- the compound promotes the reaction [RORA protein binds to PRKCA gene] (PMID 28238834)
- the compound promotes the reaction [RORA protein binds to PRKCE gene] (PMID 28238834)
- the compound promotes the reaction [RORA protein binds to PRKCH gene] (PMID 28238834)
- the compound promotes the reaction [RORA protein binds to PRKCQ gene] (PMID 28238834)
- the compound promotes the reaction [RORA protein binds to PRKCZ gene] (PMID 28238834)
- the compound promotes the reaction [RORA protein binds to PRKG2 gene] (PMID 28238834)
- the compound promotes the reaction [RORA protein binds to PRLH gene] (PMID 28238834)
- the compound promotes the reaction [RORA protein binds to PRLHR gene] (PMID 28238834)
- the compound promotes the reaction [RORA protein binds to PRLR gene] (PMID 28238834)
- the compound promotes the reaction [RORA protein binds to PRMT1 gene] (PMID 28238834)
- the compound promotes the reaction [RORA protein binds to PRMT2 gene] (PMID 28238834)
- the compound promotes the reaction [RORA protein binds to PRMT5 gene] (PMID 28238834)
- the compound promotes the reaction [RORA protein binds to PRMT8 gene] (PMID 28238834)
- the compound promotes the reaction [RORA protein binds to PRND gene] (PMID 28238834)
- the compound promotes the reaction [RORA protein binds to PRNP gene] (PMID 28238834)
- the compound promotes the reaction [RORA protein binds to PRNT gene] (PMID 28238834)
- the compound promotes the reaction [RORA protein binds to PROCR gene] (PMID 28238834)
- the compound promotes the reaction [RORA protein binds to PRODH2 gene] (PMID 28238834)
- the compound promotes the reaction [RORA protein binds to PROK1 gene] (PMID 28238834)
- the compound promotes the reaction [RORA protein binds to PROK2 gene] (PMID 28238834)
- the compound promotes the reaction [RORA protein binds to PROKR2 gene] (PMID 28238834)
- the compound promotes the reaction [RORA protein binds to PROM2 gene] (PMID 28238834)
- the compound promotes the reaction [RORA protein binds to PRP2 gene] (PMID 28238834)
- the compound promotes the reaction [RORA protein binds to PRP4K gene] (PMID 28238834)
- the compound promotes the reaction [RORA protein binds to PRPF19 gene] (PMID 28238834)
- the compound promotes the reaction [RORA protein binds to PRPF31 gene] (PMID 28238834)
- the compound promotes the reaction [RORA protein binds to PRPF4 gene] (PMID 28238834)
- the compound promotes the reaction [RORA protein binds to PRPH2 gene] (PMID 28238834)
- the compound promotes the reaction [RORA protein binds to PRPS1L1 gene] (PMID 28238834)
- the compound promotes the reaction [RORA protein binds to PRR11 gene] (PMID 28238834)
- the compound promotes the reaction [RORA protein binds to PRR15L gene] (PMID 28238834)
- the compound promotes the reaction [RORA protein binds to PRR5 gene] (PMID 28238834)
- the compound promotes the reaction [RORA protein binds to PRRC2A gene] (PMID 28238834)
- the compound promotes the reaction [RORA protein binds to PRRG2 gene] (PMID 28238834)
- the compound promotes the reaction [RORA protein binds to PRRG3 gene] (PMID 28238834)
- the compound promotes the reaction [RORA protein binds to PRRG4 gene] (PMID 28238834)
- the compound promotes the reaction [RORA protein binds to PRRT3 gene] (PMID 28238834)
- the compound promotes the reaction [RORA protein binds to PRRX1 gene] (PMID 28238834)
- the compound promotes the reaction [RORA protein binds to PRSS3 gene] (PMID 28238834)
- the compound promotes the reaction [RORA protein binds to PRSS35 gene] (PMID 28238834)
- the compound promotes the reaction [RORA protein binds to PRSS45P gene] (PMID 28238834)
- the compound promotes the reaction [RORA protein binds to PRSS54 gene] (PMID 28238834)
- the compound promotes the reaction [RORA protein binds to PRTFDC1 gene] (PMID 28238834)
- the compound promotes the reaction [RORA protein binds to PRTG gene] (PMID 28238834)
- the compound promotes the reaction [RORA protein binds to PRY gene] (PMID 28238834)
- the compound promotes the reaction [RORA protein binds to PRY2 gene] (PMID 28238834)
- the compound promotes the reaction [RORA protein binds to PSCA gene] (PMID 28238834)
- the compound promotes the reaction [RORA protein binds to PSD3 gene] (PMID 28238834)
- the compound promotes the reaction [RORA protein binds to PSD4 gene] (PMID 28238834)
- the compound promotes the reaction [RORA protein binds to PSEN1 gene] (PMID 28238834)
- the compound promotes the reaction [RORA protein binds to PSENEN gene] (PMID 28238834)
- the compound promotes the reaction [RORA protein binds to PSMA2 gene] (PMID 28238834)
- the compound promotes the reaction [RORA protein binds to PSMA6 gene] (PMID 28238834)
- the compound promotes the reaction [RORA protein binds to PSMB2 gene] (PMID 28238834)
- the compound promotes the reaction [RORA protein binds to PSMB8 gene] (PMID 28238834)
- the compound promotes the reaction [RORA protein binds to PSMC5 gene] (PMID 28238834)
- the compound promotes the reaction [RORA protein binds to PSMD12 gene] (PMID 28238834)
- the compound promotes the reaction [RORA protein binds to PSMD13 gene] (PMID 28238834)
- the compound promotes the reaction [RORA protein binds to PSMD3 gene] (PMID 28238834)
- the compound promotes the reaction [RORA protein binds to PSMD7 gene] (PMID 28238834)
- the compound promotes the reaction [RORA protein binds to PSMD8 gene] (PMID 28238834)
- the compound promotes the reaction [RORA protein binds to PSME2 gene] (PMID 28238834)
- the compound promotes the reaction [RORA protein binds to PSME3 gene] (PMID 28238834)
- the compound promotes the reaction [RORA protein binds to PSME3IP1 gene] (PMID 28238834)
- the compound promotes the reaction [RORA protein binds to PSMF1 gene] (PMID 28238834)
- the compound promotes the reaction [RORA protein binds to PSMG1 gene] (PMID 28238834)
- the compound promotes the reaction [RORA protein binds to PSORS1C1 gene] (PMID 28238834)
- the compound promotes the reaction [RORA protein binds to PSRC1 gene] (PMID 28238834)
- the compound promotes the reaction [RORA protein binds to PSTPIP1 gene] (PMID 28238834)
- the compound promotes the reaction [RORA protein binds to PSTPIP2 gene] (PMID 28238834)
- the compound promotes the reaction [RORA protein binds to PTAFR gene] (PMID 28238834)
- the compound promotes the reaction [RORA protein binds to PTBP1 gene] (PMID 28238834)
- the compound promotes the reaction [RORA protein binds to PTCH1 gene] (PMID 28238834)
- the compound promotes the reaction [RORA protein binds to PTCH2 gene] (PMID 28238834)
- the compound promotes the reaction [RORA protein binds to PTCHD1 gene] (PMID 28238834)
- the compound promotes the reaction [RORA protein binds to PTCHD3 gene] (PMID 28238834)
- the compound promotes the reaction [RORA protein binds to PTGDR gene] (PMID 28238834)
- the compound promotes the reaction [RORA protein binds to PTGDR2 gene] (PMID 28238834)
- the compound promotes the reaction [RORA protein binds to PTGER1 gene] (PMID 28238834)
- the compound promotes the reaction [RORA protein binds to PTGIS gene] (PMID 28238834)
- the compound promotes the reaction [RORA protein binds to PTGR2 gene] (PMID 28238834)
- the compound promotes the reaction [RORA protein binds to PTGR3 gene] (PMID 28238834)
- the compound promotes the reaction [RORA protein binds to PTH gene] (PMID 28238834)
- the compound promotes the reaction [RORA protein binds to PTH2R gene] (PMID 28238834)
- the compound promotes the reaction [RORA protein binds to PTHLH gene] (PMID 28238834)
- the compound promotes the reaction [RORA protein binds to PTK2 gene] (PMID 28238834)
- the compound promotes the reaction [RORA protein binds to PTK2B gene] (PMID 28238834)
- the compound promotes the reaction [RORA protein binds to PTMA gene] (PMID 28238834)
- the compound promotes the reaction [RORA protein binds to PTPDC1 gene] (PMID 28238834)
- the compound promotes the reaction [RORA protein binds to PTPN14 gene] (PMID 28238834)
- the compound promotes the reaction [RORA protein binds to PTPN18 gene] (PMID 28238834)
- the compound promotes the reaction [RORA protein binds to PTPN2 gene] (PMID 28238834)
- the compound promotes the reaction [RORA protein binds to PTPN20 gene] (PMID 28238834)
- the compound promotes the reaction [RORA protein binds to PTPN21 gene] (PMID 28238834)
- the compound promotes the reaction [RORA protein binds to PTPN3 gene] (PMID 28238834)
- the compound promotes the reaction [RORA protein binds to PTPN4 gene] (PMID 28238834)
- the compound promotes the reaction [RORA protein binds to PTPN5 gene] (PMID 28238834)
- the compound promotes the reaction [RORA protein binds to PTPN6 gene] (PMID 28238834)
- the compound promotes the reaction [RORA protein binds to PTPN9 gene] (PMID 28238834)
- the compound promotes the reaction [RORA protein binds to PTPRA gene] (PMID 28238834)
- the compound promotes the reaction [RORA protein binds to PTPRB gene] (PMID 28238834)
- the compound promotes the reaction [RORA protein binds to PTPRC gene] (PMID 28238834)
- the compound promotes the reaction [RORA protein binds to PTPRD gene] (PMID 28238834)
- the compound promotes the reaction [RORA protein binds to PTPRE gene] (PMID 28238834)
- the compound promotes the reaction [RORA protein binds to PTPRF gene] (PMID 28238834)
- the compound promotes the reaction [RORA protein binds to PTPRK gene] (PMID 28238834)
- the compound promotes the reaction [RORA protein binds to PTPRM gene] (PMID 28238834)
- the compound promotes the reaction [RORA protein binds to PTPRS gene] (PMID 28238834)
- the compound promotes the reaction [RORA protein binds to PTPRZ1 gene] (PMID 28238834)
- the compound promotes the reaction [RORA protein binds to PTRH2 gene] (PMID 28238834)
- the compound promotes the reaction [RORA protein binds to PTS gene] (PMID 28238834)
- the compound promotes the reaction [RORA protein binds to PTTG1 gene] (PMID 28238834)
- the compound promotes the reaction [RORA protein binds to PTTG1IP gene] (PMID 28238834)
- the compound promotes the reaction [RORA protein binds to PTTG2 gene] (PMID 28238834)
- the compound promotes the reaction [RORA protein binds to PUF60 gene] (PMID 28238834)
- the compound promotes the reaction [RORA protein binds to PUS3 gene] (PMID 28238834)
- the compound promotes the reaction [RORA protein binds to PVALB gene] (PMID 28238834)
- the compound promotes the reaction [RORA protein binds to PVRL1 gene] (PMID 28238834)
- the compound promotes the reaction [RORA protein binds to PWP2H gene] (PMID 28238834)
- the compound promotes the reaction [RORA protein binds to PWWP2A gene] (PMID 28238834)
- the compound promotes the reaction [RORA protein binds to PWWP3A gene] (PMID 28238834)
- the compound promotes the reaction [RORA protein binds to PXDN gene] (PMID 28238834)
- the compound promotes the reaction [RORA protein binds to PXMP4 gene] (PMID 28238834)
- the compound promotes the reaction [RORA protein binds to PYCR2 gene] (PMID 28238834)
- the compound promotes the reaction [RORA protein binds to PYCR3 gene] (PMID 28238834)
- the compound promotes the reaction [RORA protein binds to PYGB gene] (PMID 28238834)
- the compound promotes the reaction [RORA protein binds to PYHIN1 gene] (PMID 28238834)
- the compound promotes the reaction [RORA protein binds to PYM1 gene] (PMID 28238834)
- the compound promotes the reaction [RORA protein binds to QDPR gene] (PMID 28238834)
- the compound promotes the reaction [RORA protein binds to QRFP gene] (PMID 28238834)
- the compound promotes the reaction [RORA protein binds to QRICH2 gene] (PMID 28238834)
- the compound promotes the reaction [RORA protein binds to QRSL1 gene] (PMID 28238834)
- the compound promotes the reaction [RORA protein binds to QSOX1 gene] (PMID 28238834)
- the compound promotes the reaction [RORA protein binds to QTMAN gene] (PMID 28238834)
- the compound promotes the reaction [RORA protein binds to QTRT2 gene] (PMID 28238834)
- the compound promotes the reaction [RORA protein binds to RAB11FIP1 gene] (PMID 28238834)
- the compound promotes the reaction [RORA protein binds to RAB11FIP3 gene] (PMID 28238834)
- the compound promotes the reaction [RORA protein binds to RAB11FIP4 gene] (PMID 28238834)
- the compound promotes the reaction [RORA protein binds to RAB11FIP5 gene] (PMID 28238834)
- the compound promotes the reaction [RORA protein binds to RAB17 gene] (PMID 28238834)
- the compound promotes the reaction [RORA protein binds to RAB18 gene] (PMID 28238834)
- the compound promotes the reaction [RORA protein binds to RAB19 gene] (PMID 28238834)
- the compound promotes the reaction [RORA protein binds to RAB20 gene] (PMID 28238834)
- the compound promotes the reaction [RORA protein binds to RAB22A gene] (PMID 28238834)
- the compound promotes the reaction [RORA protein binds to RAB25 gene] (PMID 28238834)
- the compound promotes the reaction [RORA protein binds to RAB2B gene] (PMID 28238834)
- the compound promotes the reaction [RORA protein binds to RAB33B gene] (PMID 28238834)
- the compound promotes the reaction [RORA protein binds to RAB35 gene] (PMID 28238834)
- the compound promotes the reaction [RORA protein binds to RAB37 gene] (PMID 28238834)
- the compound promotes the reaction [RORA protein binds to RAB38 gene] (PMID 28238834)
- the compound promotes the reaction [RORA protein binds to RAB3B gene] (PMID 28238834)
- the compound promotes the reaction [RORA protein binds to RAB40A gene] (PMID 28238834)
- the compound promotes the reaction [RORA protein binds to RAB40C gene] (PMID 28238834)
- the compound promotes the reaction [RORA protein binds to RAB41 gene] (PMID 28238834)
- the compound promotes the reaction [RORA protein binds to RAB42 gene] (PMID 28238834)
- the compound promotes the reaction [RORA protein binds to RAB43 gene] (PMID 28238834)
- the compound promotes the reaction [RORA protein binds to RAB4A gene] (PMID 28238834)
- the compound promotes the reaction [RORA protein binds to RAB4B gene] (PMID 28238834)
- the compound promotes the reaction [RORA protein binds to RAB8B gene] (PMID 28238834)
- the compound promotes the reaction [RORA protein binds to RAB9A gene] (PMID 28238834)
- the compound promotes the reaction [RORA protein binds to RAB9B gene] (PMID 28238834)
- the compound promotes the reaction [RORA protein binds to RABAC1 gene] (PMID 28238834)
- the compound promotes the reaction [RORA protein binds to RABEPK gene] (PMID 28238834)
- the compound promotes the reaction [RORA protein binds to RABGAP1L gene] (PMID 28238834)
- the compound promotes the reaction [RORA protein binds to RABIF gene] (PMID 28238834)
- the compound promotes the reaction [RORA protein binds to RABL2A gene] (PMID 28238834)
- the compound promotes the reaction [RORA protein binds to RABL2B gene] (PMID 28238834)
- the compound promotes the reaction [RORA protein binds to RABL3 gene] (PMID 28238834)
- the compound promotes the reaction [RORA protein binds to RAC2 gene] (PMID 28238834)
- the compound promotes the reaction [RORA protein binds to RACGAP1 gene] (PMID 28238834)
- the compound promotes the reaction [RORA protein binds to RAD1 gene] (PMID 28238834)
- the compound promotes the reaction [RORA protein binds to RAD23B gene] (PMID 28238834)
- the compound promotes the reaction [RORA protein binds to RAD51B gene] (PMID 28238834)
- the compound promotes the reaction [RORA protein binds to RAD51C gene] (PMID 28238834)
- the compound promotes the reaction [RORA protein binds to RAD54B gene] (PMID 28238834)
- the compound promotes the reaction [RORA protein binds to RAD54L2 gene] (PMID 28238834)
- the compound promotes the reaction [RORA protein binds to RAE1 gene] (PMID 28238834)
- the compound promotes the reaction [RORA protein binds to RAET1E gene] (PMID 28238834)

Compound: CGP 52608 (MeSH C092451)
